L-kynurenine degradation in Vanderwaltozyma polyspora (strain ATCC 22028 / DSM 70294 / BCRC 21397 / CBS 2163 / NBRC 10782 / NRRL Y-8283 / UCD 57-17) (Kluyveromyces polysporus)

Class: Amino-acid degradation

Sub-pathway: L-alanine and anthranilate from L-kynurenine
Step 1 of 1: Kynureninase, gene BNA5, UniProt A7TR79, EC 3.7.1.3
  L-kynurenine + H2O = anthranilate + L-alanine + H(+) [RHEA:16813]
  3-hydroxy-L-kynurenine + H2O = 3-hydroxyanthranilate + L-alanine + H(+) [RHEA:25143]
  Cofactors: pyridoxal 5'-phosphate
  Location: Cytoplasm
  Function: Catalyzes the cleavage of L-kynurenine (L-Kyn) and L-3-hydroxykynurenine (L-3OHKyn) into anthranilic acid (AA) and 3-hydroxyanthranilic acid (3-OHAA), respectively.
  Evidence for the pathway: by sequence model
